References for The Chloroplast Envelope Anion Channel-forming Tic110 (Tic110) Family (TC 1.A.18)
============================================================

Kessler, F. and G. Blobel (1996). Interaction of the protein import and folding machineries in the chloroplast. Proc. Natl. Acad. Sci. USA 93: 7684-7689.
Lübeck, J., J. Soll, M. Akita, E. Nielsen and K. Keegstra (1996). Topology of IEP110, a component of the chloroplastic protein import machinery present in the inner envelope membrane. J. EMBO 15: 4230-4238.
Tsai JY., Chu CC., Yeh YH., Chen LJ., Li HM. and Hsiao CD. (2013). Structural characterizations of the chloroplast translocon protein Tic110. Plant J. 75(5):847-57.
van den Wijngaard, P.W.J. and W.J. Vredenberg (1999). The envelope anion channel involved in chloroplast protein import is associated with Tic110. J. Biol. Chem. 274: 25201-25204.